Balagaddé2008_E_coli_Predator_Prey (BioModels BIOMD0000000296)

Organism: Escherichia coli
Publication: PMID 18414488
Annotated as: GO:0009372, GO:0002120

This is the reduced model described in the article:
A synthetic Escherichia coli predator–prey ecosystem
Balagaddé FK, Song H, Ozaki J, Collins CH, Barnet M, Arnold FH, Quake SR, You L.Mol Syst Biol. 2008;4:187. Epub 2008 Apr 15. PMID: 18414488; DOI:10.1038/msb.2008.24
Abstract:
We have constructed a synthetic ecosystem consisting of two Escherichia coli populations, which communicate bi-directionally through quorum sensing and regulate each other's gene expression and survival via engineered gene circuits. Our synthetic ecosystem resembles canonical predator–prey systems in terms of logic and dynamics. The predator cells kill the prey by inducing expression of a killer protein in the prey, while the prey rescue the predators by eliciting expression of an antidote protein in the predator. Extinction, coexistence and oscillatory dynamics of the predator and prey populations are possible depending on the operating conditions as experimentally validated by long-term culturing of the system in microchemostats. A simple mathematical model is developed to capture these system dynamics. Coherent interplay between experiments and mathematical analysis enables exploration of the dynamics of interacting populations in a predictable manner.
In the article the cell density is given in per 103 cells per microlitre. To evade a conversion factor in the SBML implementation, the unit for the cell densities was just left the same as for the AHLs A and A2 (nM).

Compartments: environment (size 1) GO:0005576

Species
- IPTG: initial 5; fixed; CHEBI:61448; PubChem 656894. IPTG default 5 nM
- C1: initial 20. predator cells (MG1655) (per 103 cells per microlitre)
- C2: initial 20. prey cells (Top10F) (per 103 cells per microlitre)
- A1: initial 0.1; CHEBI:56080. 3OC12HSL
- A2: initial 0.1; CHEBI:55474; KEGG C18049. 3OC6HSL
- sink: initial 0; fixed
- source: initial 0; fixed

Reactions
1. predator growth: source => C1
   modifier: C2 (lowers the rate)
   rate = environment * kc1 * C1 * (1 - (C1 + C2) / Cm)
   GO:0008283
2. predator death (degradation): C1 => sink
   modifier: A2 (lowers the rate)
   rate = environment * (D + d1 * K1 / (K1 + A2^2)) * C1
   GO:0008219
3. prey growth: source => C2
   modifier: C1 (lowers the rate)
   rate = environment * kc2 * C2 * (1 - (C1 + C2) / Cm)
   GO:0008283
4. prey death (degradation): C2 => sink
   modifier: A1 (raises the rate)
   rate = environment * (D + d2 * A1^2 / (K2 + A1^2)) * C2
   GO:0008219
5. 3OC12HSL synthesis (composite process): source => A1
   modifier: C1 (raises the rate)
   rate = environment * kA1 * C1
   EC 2.3.1.184, GO:0009058
6. 3OC12HSL removal (degradation): A1 => sink
   rate = environment * (dAA1 + D) * A1
   GO:0009056
7. 3OC6HSL synthesis (composite process): source => A2
   modifier: C2 (raises the rate)
   rate = environment * kA2 * C2
   GO:0009058, EC 2.3.1.184
8. 3OC6HSL removal (degradation): A2 => sink
   rate = environment * (dAA2 + D) * A2
   GO:0009056

Rules and equations
- d1 = 0.5 + IPTG^2 / (5^2 + IPTG^2)
- kA2 = 0.02 + 0.03 * IPTG^2 / (5^2 + IPTG^2)

Parameters
kc1 = 0.8; kc2 = 0.4; Cm = 100; D = 0.1125; kA1 = 0.1; d2 = 0.3; K2 = 10; K1 = 10; dAA1 = 0.017; dAA2 = 0.11